MNXR192914: reaction in the MetaNetX namespace

Reaction: (3beta,9beta)-4alpha-demethyl-4alpha-methylhydroxy-9,19-cyclolanost-3-ol (MNXM1132198) + 2 an oxidized b-type cytochrome (MNXM726594) + H2O (WATER) = 2 a reduced b-type cytochrome (MNXM726611) + O2 (MNXM735438) + cycloartanol (MNXM9915)
Not balanced or not checked.
Compounds:
- (3beta,9beta)-4alpha-demethyl-4alpha-methylhydroxy-9,19-cyclolanost-3-ol (MNXM1132198; metacycM:CPD-22761), C30H52O2, charge 0, SMILES CC(C)CCC[C@@H](C)[C@H]1CC[C@@]2(C)[C@@H]3CC[C@H]4[C@](C)(CO)[C@@H](O)CC[C@@]45C[C@@]35CC[C@]12C
- an oxidized b-type cytochrome (MNXM726594; metacycM:Cytochromes-B-Oxidized), C34H30FeN4O4*, charge -1, SMILES [*][Fe-]123N4C5=CC6=[N+]1C(=CC1=C(C=C)C(C)=C(C=C7C(C)=C(CCC(=O)[O-])C(=[N+]72)C=C4C(CCC(=O)[O-])=C5C)N13)C(C)=C6C=C
- H2O (WATER; mnx:WATER), H2O, charge 0, SMILES [H]O[H]
- a reduced b-type cytochrome (MNXM726611; metacycM:Cytochromes-B-Reduced), C34H30FeN4O4*, charge -2, SMILES [*][Fe-2]123N4C5=CC6=[N+]1C(=CC1=C(C=C)C(C)=C(C=C7C(C)=C(CCC(=O)[O-])C(=[N+]72)C=C4C(CCC(=O)[O-])=C5C)N13)C(C)=C6C=C
- O2 (MNXM735438; chebi:15379), O2, charge 0, SMILES O=O
- cycloartanol (MNXM9915; metacycM:CPD-4181), C30H52O, charge 0, SMILES CC(C)CCC[C@@H](C)[C@H]1CC[C@@]2(C)[C@@H]3CC[C@H]4C(C)(C)[C@@H](O)CC[C@@]45C[C@@]35CC[C@]12C

The same reaction in each source database:
- MetaCyc RXN-21159: cycloartanol + dioxygen + 2 a ferrocytochrome b5 + 2 H+ => (3beta,9beta)-4alpha-demethyl-4alpha-methylhydroxy-9,19-cyclolanost-3-ol + H2O + 2 a ferricytochrome b5
